Quinolones
Homo sapiens, Comparative Toxicogenomics Database, MeSH D015363

Quinolones results in increased expression of mRNA:
- BNIP3, VEGFA (PMID 26082309)

Quinolones results in decreased expression of protein:
- CCND1, MYC (PMID 27592390)

Quinolones analog binds to protein:
- ALB (PMID 21820989)

Quinolones analog results in decreased activity of protein:
- TBXAS1 (PMID 1311763)

Interactions in context:
- [copper(II) nitrate binds to 1,10-phenanthroline binds to Quinolones] which results in increased activity of AHR protein (PMID 27180721)
- [copper(II) nitrate binds to 5-methyl-1,10-phenanthroline binds to Quinolones] which results in increased activity of AHR protein (PMID 27180721)
- Resveratrol inhibits the reaction [[copper(II) nitrate binds to 1,10-phenanthroline binds to Quinolones] which results in increased activity of AHR protein] (PMID 27180721)
- Resveratrol inhibits the reaction [[copper(II) nitrate binds to 5-methyl-1,10-phenanthroline binds to Quinolones] which results in increased activity of AHR protein] (PMID 27180721)
- [Quinolones co-treated with Oxygen deficiency] results in increased expression of BNIP3 mRNA (PMID 26082309)
- Quinolones inhibits the reaction [Mustard Gas inhibits the reaction [Oxygen deficiency results in increased expression of BNIP3 protein]] (PMID 26082309)
- [copper(II) nitrate binds to 1,10-phenanthroline binds to Quinolones] which results in increased expression of CYP1A1 mRNA (PMID 27180721)
- [copper(II) nitrate binds to 5-methyl-1,10-phenanthroline binds to Quinolones] which results in increased expression of CYP1A1 mRNA (PMID 27180721)
- [copper(II) nitrate binds to bathophenanthroline binds to Quinolones] which results in increased expression of CYP1A1 mRNA (PMID 27180721)
- Quinolones inhibits the reaction [7-methylguanosine 5'-diphosphate analog binds to EIF4E protein] (PMID 27592390)
- Quinolones inhibits the reaction [RNA Caps binds to EIF4E protein] (PMID 27592390)
- Quinolones inhibits the reaction [Mustard Gas inhibits the reaction [Oxygen deficiency results in increased stability of HIF1A protein]] (PMID 26082309)
- Quinolones promotes the reaction [Oxygen deficiency results in increased expression of HIF1A protein] (PMID 26082309)
- Quinolones results in increased expression of and affects the localization of HIF1A protein (PMID 26082309)
- [Quinolones co-treated with Oxygen deficiency] results in increased expression of VEGFA mRNA (PMID 26082309)
- Quinolones inhibits the reaction [Mustard Gas inhibits the reaction [Oxygen deficiency results in increased expression of VEGFA protein]] (PMID 26082309)

Effects on cell and tissue processes:
- Quinolones inhibits the reaction [SNCA protein results in increased cell death] (PMID 20038714)
- Quinolones inhibits the reaction [SNCA protein affects neuron death], in Mesencephalon, Cells, Cultured (PMID 20038714)
- Quinolones inhibits the reaction [SNCA protein results in increased neuron death], in Dopaminergic Neurons (PMID 20038714)
- Quinolones results in decreased positive regulation of polysome binding, in HeLa Cells (PMID 27592390)
- Quinolones results in decreased positive regulation of translation, in HeLa Cells (PMID 27592390)
- Quinolones results in decreased positive regulation of translation, in MCF-7 Cells (PMID 27592390)
- Quinolones inhibits the reaction [SNCA protein results in increased reactive oxygen species biosynthetic process] (PMID 20038714)
- Quinolones inhibits the reaction [Mustard Gas inhibits the reaction [Oxygen deficiency results in increased wound healing]], in Epidermis, Keratinocytes, Cells, Cultured (PMID 26082309)
- Quinolones inhibits the reaction [Mustard Gas inhibits the reaction [Oxygen deficiency results in increased wound healing]], in Dermis, Fibroblasts, Cells, Cultured (PMID 26082309)
